MNXR199232: reductive acetyl-CoA pathway

Reaction: NADH + 2 CO2 + 2 a reduced ferredoxin [iron-sulfur] cluster + 4 H(+) + ATP + CoA + 2 NADPH = acetyl-CoA + 2 an oxidized ferredoxin [iron-sulfur] cluster + ADP + 2 NADP(+) + NAD(+) + phosphate + 2 H2O
Mass and charge balanced.
Compounds:
- NADH (MNXM10; chebi:57945), C21H27N7O14P2, charge -2, SMILES NC(=O)C1=CN([C@@H]2O[C@H](COP(=O)([O-])OP(=O)([O-])OC[C@H]3O[C@@H](N4C=NC5=C4N=CN=C5N)[C@H](O)[C@@H]3O)[C@@H](O)[C@H]2O)C=CC1
- CO2 (MNXM13; chebi:16526), CO2, charge 0, SMILES O=C=O
- a reduced ferredoxin [iron-sulfur] cluster (MNXM169; metacycM:Reduced-ferredoxins), Fe2S2*8, charge 1, SMILES [*][*][Fe+2]1([*][*])[S-2][Fe+3]([*][*])([*][*])[S-2]1
- H(+) (MNXM1; mnx:PROTON), H, charge 1, SMILES [H+]
- ATP (MNXM3; chebi:30616), C10H12N5O13P3, charge -4, SMILES NC1=NC=NC2=C1N=CN2[C@@H]1O[C@H](COP(=O)([O-])OP(=O)([O-])OP(=O)([O-])[O-])[C@@H](O)[C@H]1O
- CoA (MNXM727276; chebi:57287), C21H32N7O16P3S, charge -4, SMILES CC(C)(COP(=O)([O-])OP(=O)([O-])OC[C@H]1O[C@@H](N2C=NC3=C2N=CN=C3N)[C@H](O)[C@@H]1OP(=O)([O-])[O-])[C@@H](O)C(=O)NCCC(=O)NCCS
- NADPH (MNXM738702; chebi:57783), C21H26N7O17P3, charge -4, SMILES NC(=O)C1=CN([C@@H]2O[C@H](COP(=O)([O-])OP(=O)([O-])OC[C@H]3O[C@@H](N4C=NC5=C4N=CN=C5N)[C@H](OP(=O)([O-])[O-])[C@@H]3O)[C@@H](O)[C@H]2O)C=CC1
- acetyl-CoA (MNXM1104266; chebi:57288), C23H34N7O17P3S, charge -4, SMILES CC(=O)SCCNC(=O)CCNC(=O)[C@H](O)C(C)(C)COP(=O)([O-])OP(=O)([O-])OC[C@H]1O[C@@H](N2C=NC3=C2N=CN=C3N)[C@H](O)[C@@H]1OP(=O)([O-])[O-]
- an oxidized ferredoxin [iron-sulfur] cluster (MNXM178; metacycM:Oxidized-ferredoxins), Fe2S2*8, charge 2, SMILES [*][*][Fe+3]1([*][*])[S-2][Fe+3]([*][*])([*][*])[S-2]1
- ADP (MNXM40333; chebi:456216), C10H12N5O10P2, charge -3, SMILES NC1=NC=NC2=C1N=CN2[C@@H]1O[C@H](COP(=O)([O-])OP(=O)([O-])[O-])[C@@H](O)[C@H]1O
- NADP(+) (MNXM5; chebi:58349), C21H25N7O17P3, charge -3, SMILES NC(=O)C1=CC=C[N+]([C@@H]2O[C@H](COP(=O)([O-])OP(=O)([O-])OC[C@H]3O[C@@H](N4C=NC5=C4N=CN=C5N)[C@H](OP(=O)([O-])[O-])[C@@H]3O)[C@@H](O)[C@H]2O)=C1
- NAD(+) (MNXM8; chebi:57540), C21H26N7O14P2, charge -1, SMILES NC(=O)C1=CC=C[N+]([C@@H]2O[C@H](COP(=O)([O-])OP(=O)([O-])OC[C@H]3O[C@@H](N4C=NC5=C4N=CN=C5N)[C@H](O)[C@@H]3O)[C@@H](O)[C@H]2O)=C1
- phosphate (MNXM9; chebi:43474), HO4P, charge -2, SMILES [H]OP(=O)([O-])[O-]
- H2O (WATER; mnx:WATER), H2O, charge 0, SMILES [H]O[H]

The same reaction in each source database:
- KEGG R13208 (reductive acetyl-CoA pathway): ATP + 2 NADPH + 2 CO2 + CoA + NADH + 2 Reduced ferredoxin + 5 H+ <=> ADP + 2 NADP+ + Acetyl-CoA + Orthophosphate + NAD+ + 2 Oxidized ferredoxin + 2 H2O
